Organism: Shigella dysenteriae serotype 1 (strain Sd197)

Sub-pathway: acetate and pyruvate from L-glutamate
Step 1 of 4: Glutamate mutase epsilon subunit, gene glmE (SDY_0674), UniProt Q32IJ5, EC 5.4.99.1
  (2S,3S)-3-methyl-L-aspartate = L-glutamate [RHEA:12857]
  Cofactors: adenosylcob(III)alamin
  Evidence for the pathway: by sequence model
Step 1 of 4: Glutamate mutase sigma subunit, gene glmS (SDY_0676), UniProt Q32IJ3, EC 5.4.99.1
  (2S,3S)-3-methyl-L-aspartate = L-glutamate [RHEA:12857]
  Cofactors: adenosylcob(III)alamin
  Evidence for the pathway: by sequence model

Pathway: L-glutamate degradation via mesaconate pathway (amino-acid degradation) in Shigella dysenteriae serotype 1 (strain Sd197).
